Pathway: pentose and glucuronate interconversion
Organism: Sphingomonas sp. (strain SKA58)

Class: Carbohydrate metabolism

Member: D-mannonate dehydratase, gene SKA58_08619, UniProt Q1NAJ2, EC 4.2.1.8
  D-mannonate = 2-dehydro-3-deoxy-D-gluconate + H2O [RHEA:20097] PMID:24697546
  Cofactors: Mg(2+)
